Caption: The minimalist TAVI pathway: procedural optimization for reduced complications and early dischargeCT – computed tomography, ICU – intensive care unit, LITE – less invasive-totally endovascular, LV – left ventricular, RAO – right anterior oblique, TAVI – transcatheter aortic valve implantation, TVP – temporary venous pacing
Paper: Transcatheter aortic valve implantation: latest evidence, gaps in knowledge, and future directions. Dario Mafrica, et al. Postepy Kardiol Interwencyjnej. 2025 Dec;21(4). PMC12931105, F2
Pathway figure: Transcatheter aortic valve implantation: latest evidence, gaps in knowledge, and future directions
